Organism: Homo sapiens

Regulation collected from pathway and interaction resources:
1. CD274 (Programmed cell death 1 ligand 1) activates [this gene product] [BioGRID, CellChatDB, CellPhoneDB, CellTalkDB, DIP, Guide2Pharma, HINT, HPRD, ICELLNET, InnateDB, IntAct, KEGG, KEGG-MEDICUS, LRdb, Lit-BM-17, SIGNOR, Wang, Wojtowicz2020, connectomeDB2020, iTALK, scConnect; PMID 36657039, 23954143, 26681673, 31757674, 26602187, 11015443, 12893276, 20587542, 21982860, 23417675, 27618663, 31802034, 12719480, 18841514, 21422170, 12889478]
2. PDCD1LG2 (Programmed cell death 1 ligand 2) activates [this gene product] [CellChatDB, CellPhoneDB, CellTalkDB, HINT, ICELLNET, InnateDB, IntAct, KEGG, KEGG-MEDICUS, Wang, Wojtowicz2020, connectomeDB2020, iTALK; PMID 23954143, 23223433, 31727844, 12893276, 20587542, 23417675, 12810690]
3. PTPN11 (Tyrosine-protein phosphatase non-receptor type 11) inhibits [this gene product] [HINT, IntAct, SIGNOR; PMID 15240681, 28046066, 32064351, 32437509]
4. CD48 (CD48 antigen) acts on [this gene product] [Cellinker; PMID 32589946]
5. CDK1 (Cyclin-dependent kinase 1) inhibits [this gene product] [SIGNOR; PMID 36104103]
6. CUL1+FBXW7+SKP1 complex inhibits [this gene product] [SIGNOR; PMID 36104103]
7. FCGR2A (Low affinity immunoglobulin gamma Fc region receptor II-a) acts on [this gene product] [Cellinker; PMID 32589946]
8. PAX5 (Paired box protein Pax-5) inhibits [this gene product] [SPIKE; PMID 15676205]
9. Signalling regulators without a cited paper, each activates [this gene product]: BMP4, BTLA, IFNA1 [Wang]
10. Polyubiquitination at Lys233 by SKP1 [SIGNOR; PMID 36104103]; CUL1 [SIGNOR; PMID 36104103]; FBXW7 [SIGNOR; PMID 36104103]
11. Phosphorylation at Ser261 by CDK1 [SIGNOR; PMID 36104103]
12. Binding partners, no direction known: SOCS1 [BioGRID, InnateDB; PMID 21263070]

Intercellular roles and location: adhesion, cell adhesion, cell surface, extracellular, intracellular, plasma membrane, plasma membrane transmembrane, receptor, transmembrane, transmembrane predicted
SIGNOR pathways: Mitochondrial dynamics in T cell exhaustion
NetPath pathways: T Cell Receptor (TCR)
SignaLink pathways: T-cell receptor

Target: PDCD1
Identifier: Q15116
Protein name: Programmed cell death protein 1